Possible Homo sapiens genes, matched automatically to the figure's text: SLC19A1, ABCG2, GGH, FPGS, ATIC, TYMS, DHFR, FH, MTHFR

Caption: Illustration of some of the key enzymes involved in the metabolism of methotrexate (MTX). MTX is transported into the cell via the solute carrier family 19, member 1 (SLC19A1). It can be actively transported out of the cell by the ATP-binding cassette transporters including ATP-binding cassette, subfamily C (CFTR/MRP), member 1–4 (ABCC1-C4) and ATP-binding cassette, subfamily G, member 2 (ABCG2). Within the cell it undergoes polyglutamation (activation) under the enzymic control of folylpolyglutamate synthase (FPGS). This is a dynamic process where glutamate residues can be removed by gamma-glutamyl hydrolase (GGH). In the polyglutamated form MTX inhibits aminoimidazole-4-carboxamide ribonucleotide transformylase (ATIC), which probably accounts for some of its anti-inflammatory effects via an intracellular rise in adenosine. Inhibition of the folate pathway may not be as important to its mechanism of action in psoriasis, but this pathway includes the enzyme 5,10-methylenetetrahydrofolate reductase (MTHFR) which has been subject to a number of MTX pharmacogenetic studies in the past. MTHFR catalyses the conversion of 5,10-methylenetetrahydrofolate 5,10-CH2-THF to 5-methyltetrahydofolate (5-CH3-THF), which is a cosubstrate for homocysteine remethylation. The polyglutamated form of MTX also inhibits thymidylate synthase (TYMS), which converts deoxyuridylate (dUMP) to deoxythymidylate (dTMP) in the de novo pyrimidine biosynthetic pathway. Genes chosen for this investigation are highlighted in red.
Paper: Outcomes of methotrexate therapy for psoriasis and relationship to genetic polymorphisms. RB Warren, et al. Br J Dermatol. 2009 Feb;160(2):438-441. PMC2680291, Fig 1
Pathway figure: Illustration of some of the key enzymes involved in the metabolism of methotrexate (MTX)
